EC 1.21.4.3: sarcosine reductase

Class: Oxidoreductases (EC 1.-.-.-) > Catalyzing the reaction X-H + Y-H = 'X-Y' (EC 1.21.-.-) > With a disulfide as acceptor (EC 1.21.4.-)
Reaction catalysed:
- acetyl phosphate + methylamine + [thioredoxin]-disulfide + H2O = sarcosine + [thioredoxin]-dithiol + phosphate + H(+)
Rhea reactions: acetyl phosphate + methylamine + [thioredoxin]-disulfide + H2O = sarcosine + [thioredoxin]-dithiol + phosphate + H(+) (RHEA:12825)
Comments:
- The reaction is observed only in the direction of sarcosine reduction.
- The enzyme from Eubacterium acidaminophilum consists of subunits A, B and C.
- Subunit B contains selenocysteine and a pyruvoyl group, and is responsible for sarcosine binding and methylamine release.
- Subunit A, which also contains selenocysteine, is reduced by thioredoxin, and is needed to convert the carboxymethyl group into a ketene equivalent, in turn used by subunit C to produce acetyl phosphate.
- Only subunit B distinguishes this enzyme from EC 1.21.4.2 and EC 1.21.4.4.

Swiss-Prot proteins (17 in 11 organisms):
- Acetoanaerobium sticklandii (strain ATCC 12662 / DSM 519 / JCM 1433 / CCUG 9281 / NCIMB 10654 / HF) (Clostridium sticklandii): grdA (P26971)
- Alkaliphilus metalliredigens (strain QYMF): grdA (A6TU46)
- Carboxydothermus hydrogenoformans (strain ATCC BAA-161 / DSM 6008 / Z-2901): grdA (Q3A9J5)
- Clostridium botulinum (strain ATCC 19397 / Type A): grdA (A7FTE0)
- Clostridium botulinum (strain Langeland / NCTC 10281 / Type F): grdA (A7GCV1)
- Gottschalkia purinilytica (Clostridium purinilyticum): grdA (P26970)
- Peptoclostridium acidaminophilum (Eubacterium acidaminophilum): grdA1 (P50972), grdA2 (O32518), grdC (P54935), grdD (Q47878), grdF (O86186), grdG (O86185)
- Peptoclostridium litorale (Clostridium litorale): grdA (P52216)
- Photobacterium profundum (strain SS9): grdA1 (Q6LH20), grdA2 (Q6LH19)
- Symbiobacterium thermophilum (strain DSM 24528 / JCM 14929 / IAM 14863 / T): grdA (Q67KE6)
- Treponema denticola (strain ATCC 35405 / DSM 14222 / CIP 103919 / JCM 8153 / KCTC 15104): grdA (Q73PQ2)
